ModelSEED biochemistry: EC 3.1.5

2 reactions.

H2O + dGTP <=> Deoxyguanosine + Triphosphate
  dGTP triphosphohydrolase, rxn01352; EC 3.1.5.1; KEGG R01856; MetaCyc DGTPTRIPHYDRO-RXN; BiGG DGTPH, NTPTP1; Rhea 15193, 15194, 15195, 15196; also called Nucleoside triphosphate tripolyhydrolase; dGTPase; deoxy-GTPase; deoxyguanosine 5-triphosphate triphosphohydrolase
H2O + GTP <=> Guanosine + Triphosphate
  Nucleoside triphosphate tripolyhydrolase, rxn09016; EC 3.1.5.1; BiGG NTPTP2; Rhea 30559, 30560, 30561, 30562